Mosquito-borne viral fever
KEGG disease H00382
Category: Viral infectious disease

Mosquito-borne viral fevers are infectious diseases caused by arboviruses (arthropod-borne viruses) and transmitted by mosquitoes. Arboviruses are zoonotic viruses and consist of taxonomically different viruses, including flavivirus, alphavirus and bunyavirus.

Pathogens
  Dengue virus 1 (+ssRNA flavivirus)
  Dengue virus 2 (+ssRNA flavivirus)
  Dengue virus 3 (+ssRNA flavivirus)
  Dengue virus 4 (+ssRNA flavivirus)
  Yellow fever virus (+ssRNA flavivirus)
  West Nile virus (+ssRNA flavivirus)
  Zika virus (+ssRNA flavivirus)
  Chikungunya virus (+ssRNA alphavirus)
  O'nyong-nyong virus (+ssRNA alphavirus)
  Mayaro virus (+ssRNA alphavirus)
  Ross River virus (+ssRNA alphavirus)
  Rift Valley fever virus (-ssRNA phlebovirus)
  Bunyamwera virus (-ssRNA orthobunyavirus)
  Oropouche virus (-ssRNA orthobunyavirus)

Parent group
  Arthropod-borne viral fever

Subgroups
  Dengue
  Yellow fever
  West Nile fever
  Zika fever
  Chikungunya fever
  O'nyong-nyong fever
  Mayaro fever
  Ross River fever
  Rift Valley fever
  Bunyamwera fever
  Oropouche fever

Classification
  Human diseases in ICD-11 classification > 01 Certain infectious or parasitic diseases > Certain arthropod-borne viral fevers > 1D4Z  Arthropod-borne viral fever, virus unspecified
  Genome-based classification of infectious diseases > Viral infections > Infections caused by viruses

Cross-references
  ICD-11: 1D4Z

References
  Gould EA and Solomon T. Pathogenic flaviviruses. Lancet 371:500-9 (2008) doi:10.1016/S0140-6736(08)60238-X
  Weaver SC and Reisen WK. Present and future arboviral threats. Antiviral Res 85:328-45 (2010) doi:10.1016/j.antiviral.2009.10.008
  Mayer SV et al. The emergence of arthropod-borne viral diseases: A global prospective on dengue, chikungunya and zika fevers. Acta Trop 166:155-163 (2017) doi:10.1016/j.actatropica.2016.11.020
